LSG1 (SGD:S000003067)
Organism: Saccharomyces cerevisiae S288C
Type: Gene Ontology causal activity model

Annotated activities:
- LSG1 has GTPase activity [sequence similarity: PMID 16209721]
- LSG1 has mRNA binding [high throughput direct assay: PMID 23222640]
- LSG1 acts in ribosomal large subunit assembly [mutant phenotype: PMID 20670889]
- LSG1 acts in ribosomal subunit export from nucleus [mutant phenotype: PMID 12773575]
Other statements:
- LSG1 (located in cytoplasm) [direct assay: PMID 12773575]
- LSG1 (located in cytosol) [high throughput direct assay: PMID 26928762]
- LSG1 (located in mating projection tip) [high throughput direct assay: PMID 19053807]
- LSG1 (part of cytosolic large ribosomal subunit) [direct assay: PMID 12773575]